# ACH-CHRN-RAS-ERK signaling pathway
KEGG network element N01343, Homo sapiens
Type: Reference

## Definition
ACh -> CHRNA7 -> Ca2+ -> RAS -> RAF -> MEK -> ERK -> CREB

## Steps
1) ACh (Acetylcholine) activates CHRNA7.
2) CHRNA7 leads to Ca2+ (Calcium cation).
3) Ca2+ activates RAS (HRAS, KRAS, NRAS).
4) RAS activates RAF (ARAF, BRAF, RAF1).
5) RAF activates MEK (MAP2K1, MAP2K2).
6) MEK activates ERK (MAPK1, MAPK3).
7) ERK activates CREB (CREB3, CREB1, ATF2, ATF6B, CREB3L4, ATF4, CREB3L2, CREB3L3, CREB3L1, CREB5).

## Metabolites
* Acetylcholine (C01996)
* Calcium cation (C00076)

## Genes
* CHRNA7; cholinergic receptor nicotinic alpha 7 subunit (GeneID 1139)
* HRAS; HRas proto-oncogene, GTPase (GeneID 3265)
* KRAS; KRAS proto-oncogene, GTPase (GeneID 3845)
* NRAS; NRAS proto-oncogene, GTPase (GeneID 4893)
* ARAF; A-Raf proto-oncogene, serine/threonine kinase (GeneID 369)
* BRAF; B-Raf proto-oncogene, serine/threonine kinase (GeneID 673)
* RAF1; Raf-1 proto-oncogene, serine/threonine kinase (GeneID 5894)
* MAP2K1; mitogen-activated protein kinase kinase 1 (GeneID 5604)
* MAP2K2; mitogen-activated protein kinase kinase 2 (GeneID 5605)
* MAPK1; mitogen-activated protein kinase 1 (GeneID 5594)
* MAPK3; mitogen-activated protein kinase 3 (GeneID 5595)
* CREB3; cAMP responsive element binding protein 3 (GeneID 10488)
* CREB1; cAMP responsive element binding protein 1 (GeneID 1385)
* ATF2; activating transcription factor 2 (GeneID 1386)
* ATF6B; activating transcription factor 6 beta (GeneID 1388)
* CREB3L4; cAMP responsive element binding protein 3 like 4 (GeneID 148327)
* ATF4; activating transcription factor 4 (GeneID 468)
* CREB3L2; cAMP responsive element binding protein 3 like 2 (GeneID 64764)
* CREB3L3; cAMP responsive element binding protein 3 like 3 (GeneID 84699)
* CREB3L1; cAMP responsive element binding protein 3 like 1 (GeneID 90993)
* CREB5; cAMP responsive element binding protein 5 (GeneID 9586)

## Network maps
* ERK signaling (cancer) (nt06210)

## References
* Akaike A and Izumi Y. Overview In "Nicotinic Acetylcholine Receptor Signaling in Neuroprotection", pp. 1-15, Singapore, Springer (2018) doi:10.1007/978-981-10-8488-1
* Wu CH et al. Nicotinic acetylcholine receptor-based blockade: applications of molecular targets for cancer therapy. Clin Cancer Res 17:3533-41 (2011) doi:10.1158/1078-0432.CCR-10-2434
